A mathematical model


Rules and equations
- d(V_membrane)/dt = (-1) / 1 * (i_K1 + i_to + i_Kr + i_Ks + i_CaL + i_NaK + i_Na + i_b_Na + i_NaCa + i_b_Ca + i_p_K + i_p_Ca + i_Stim)
- d(Xr1)/dt = (xr1_inf - Xr1) / tau_xr1
- d(Xr2)/dt = (xr2_inf - Xr2) / tau_xr2
- d(Xs)/dt = (xs_inf - Xs) / tau_xs
- d(m)/dt = (m_inf - m) / tau_m
- d(h)/dt = (h_inf - h) / tau_h
- d(j)/dt = (j_inf - j) / tau_j
- d(d_L_type_Ca_current_d_gate)/dt = (d_inf - d_L_type_Ca_current_d_gate) / tau_d
- d(f)/dt = (f_inf - f) / tau_f
- d(fCa)/dt = {0 if 0.01 * d_fCa > 0 and V_L_type_Ca_current_fCa_gate + 60 > 0; otherwise d_fCa}
- d(s)/dt = (s_inf - s) / tau_s
- d(r)/dt = (r_inf - r) / tau_r
- d(g)/dt = {0 if 0.01 * d_g > 0 and V_membrane - 60 > 0; otherwise d_g}
- d(Ca_i_calcium_dynamics)/dt = Ca_i_bufc * (i_leak - i_up + i_rel - 1 * (i_CaL + i_b_Ca + i_p_Ca - 2 * i_NaCa) / (2 * 1 * V_c * F) * Cm)
- d(Ca_SR)/dt = Ca_sr_bufsr * V_c / V_sr * (i_up - (i_rel + i_leak))
- d(Na_i)/dt = (-1) * (i_Na + i_b_Na + 3 * i_NaK + 3 * i_NaCa) * Cm / (1 * V_c * F)
- d(K_i)/dt = (-1) * (i_K1 + i_to + i_Kr + i_Ks + i_p_K + i_Stim - 2 * i_NaK) * Cm / (1 * V_c * F)
- E_Na = R * T / F * ln(Na_o / Na_i)
- E_K = R * T / F * ln(K_o / K_i)
- E_Ks = R * T / F * ln((K_o + P_kna * Na_o) / (K_i + P_kna * Na_i))
- E_Ca = 0.5 * R * T / F * ln(Ca_o / Ca_i_calcium_dynamics)
- alpha_K1 = 0.1 / (1 + exp(0.06 * (V_membrane - E_K - 200)))
- beta_K1 = (3 * exp(0.0002 * (V_membrane - E_K + 100)) + exp(0.1 * (V_membrane - E_K - 10))) / (1 + exp((-0.5) * (V_membrane - E_K)))
- xK1_inf = alpha_K1 / (alpha_K1 + beta_K1)
- i_K1 = g_K1 * xK1_inf * sqrt(K_o / 5.4) * (V_membrane - E_K)
- i_Kr = g_Kr * sqrt(K_o / 5.4) * Xr1 * Xr2 * (V_membrane - E_K)
- xr1_inf = 1 / (1 + exp((-(26 + V_rapid_time_dependent_potassium_current_Xr1_gate)) / 7))
- alpha_xr1 = 450 / (1 + exp((-(45 + V_rapid_time_dependent_potassium_current_Xr1_gate)) / 10))
- beta_xr1 = 6 / (1 + exp((V_rapid_time_dependent_potassium_current_Xr1_gate + 30) / 11.5))
- tau_xr1 = 1 * alpha_xr1 * beta_xr1
- xr2_inf = 1 / (1 + exp((V_rapid_time_dependent_potassium_current_Xr2_gate + 88) / 24))
- alpha_xr2 = 3 / (1 + exp((-(60 + V_rapid_time_dependent_potassium_current_Xr2_gate)) / 20))
- beta_xr2 = 1.12 / (1 + exp((V_rapid_time_dependent_potassium_current_Xr2_gate - 60) / 20))
- tau_xr2 = 1 * alpha_xr2 * beta_xr2
- i_Ks = g_Ks * Xs^2 * (V_membrane - E_Ks)
- xs_inf = 1 / (1 + exp((-(5 + V_slow_time_dependent_potassium_current_Xs_gate)) / 14))
- alpha_xs = 1100 / sqrt(1 + exp((-(10 + V_slow_time_dependent_potassium_current_Xs_gate)) / 6))
- beta_xs = 1 / (1 + exp((V_slow_time_dependent_potassium_current_Xs_gate - 60) / 20))
- tau_xs = 1 * alpha_xs * beta_xs
- i_Na = g_Na * m^3 * h * j * (V_membrane - E_Na)
- m_inf = 1 / (1 + exp((-(56.86 + V_fast_sodium_current_m_gate)) / 9.03))^2
- alpha_m = 1 / (1 + exp((-(60 + V_fast_sodium_current_m_gate)) / 5))
- beta_m = 0.1 / (1 + exp((V_fast_sodium_current_m_gate + 35) / 5)) + 0.1 / (1 + exp((V_fast_sodium_current_m_gate - 50) / 200))
- tau_m = 1 * alpha_m * beta_m
- h_inf = 1 / (1 + exp((V_fast_sodium_current_h_gate + 71.55) / 7.43))^2
- alpha_h = {0.057 * exp((-(V_fast_sodium_current_h_gate + 80)) / 6.8) if V_fast_sodium_current_h_gate - 40 < 0; otherwise 0}
- beta_h = {2.7 * exp(0.079 * V_fast_sodium_current_h_gate) + 310000 * exp(0.3485 * V_fast_sodium_current_h_gate) if V_fast_sodium_current_h_gate + 40 < 0; otherwise 0.77 / (0.13 * (1 + exp((V_fast_sodium_current_h_gate + 10.66) / (-11.1))))}
- tau_h = 1 / (alpha_h + beta_h)
- j_inf = 1 / (1 + exp((V_fast_sodium_current_j_gate + 71.55) / 7.43))^2
- alpha_j = {((-25428) * exp(0.2444 * V_fast_sodium_current_j_gate) - 6.948e-06 * exp((-0.04391) * V_fast_sodium_current_j_gate)) * (V_fast_sodium_current_j_gate + 37.78) / 1 / (1 + exp(0.311 * (V_fast_sodium_current_j_gate + 79.23))) if V_fast_sodium_current_j_gate + 40 < 0; otherwise 0}
- beta_j = {0.02424 * exp((-0.01052) * V_fast_sodium_current_j_gate) / (1 + exp((-0.1378) * (V_fast_sodium_current_j_gate + 40.14))) if V_fast_sodium_current_j_gate + 40 < 0; otherwise 0.6 * exp(0.057 * V_fast_sodium_current_j_gate) / (1 + exp((-0.1) * (V_fast_sodium_current_j_gate + 32)))}
- tau_j = 1 / (alpha_j + beta_j)
- i_b_Na = g_bna * (V_membrane - E_Na)
- i_CaL = g_CaL * d_calcium_dynamics * f * fCa * 4 * V_membrane * F^2 / (R * T) * (Ca_i_calcium_dynamics * exp(2 * V_membrane * F / (R * T)) - 0.341 * Ca_o) / (exp(2 * V_membrane * F / (R * T)) - 1)
- d_inf = 1 / (1 + exp((-(5 + V_L_type_Ca_current_d_gate)) / 7.5))
- alpha_d = 1.4 / (1 + exp((-(35 + V_L_type_Ca_current_d_gate)) / 13)) + 0.25
- beta_d = 1.4 / (1 + exp((V_L_type_Ca_current_d_gate + 5) / 5))
- gamma_d = 1 / (1 + exp((50 - V_L_type_Ca_current_d_gate) / 20))
- tau_d = 1 * alpha_d * beta_d + gamma_d
- f_inf = 1 / (1 + exp((V_L_type_Ca_current_f_gate + 20) / 7))
- tau_f = 1125 * exp((-(V_L_type_Ca_current_f_gate + 27)^2) / 240) + 80 + 165 / (1 + exp((25 - V_L_type_Ca_current_f_gate) / 10))
- alpha_fCa = 1 / (1 + (Ca_i_L_type_Ca_current_fCa_gate / 0.000325)^8)
- beta_fCa = 0.1 / (1 + exp((Ca_i_L_type_Ca_current_fCa_gate - 0.0005) / 0.0001))
- gama_fCa = 0.2 / (1 + exp((Ca_i_L_type_Ca_current_fCa_gate - 0.00075) / 0.0008))
- fCa_inf = (alpha_fCa + beta_fCa + gama_fCa + 0.23) / 1.46
- tau_fCa = 2
- d_fCa = (fCa_inf - fCa) / tau_fCa
- i_b_Ca = g_bca * (V_membrane - E_Ca)
- i_to = g_to * r * s * (V_membrane - E_K)
- s_inf = 1 / (1 + exp((V_transient_outward_current_s_gate + 20) / 5))
- tau_s = 85 * exp((-(V_transient_outward_current_s_gate + 45)^2) / 320) + 5 / (1 + exp((V_transient_outward_current_s_gate - 20) / 5)) + 3
- r_inf = 1 / (1 + exp((20 - V_transient_outward_current_r_gate) / 6))
- tau_r = 9.5 * exp((-(V_transient_outward_current_r_gate + 40)^2) / 1800) + 0.8
- i_NaK = P_NaK * K_o / (K_o + K_mk) * Na_i / (Na_i + K_mNa) / (1 + 0.1245 * exp((-0.1) * V_membrane * F / (R * T)) + 0.0353 * exp((-V_membrane) * F / (R * T)))
- i_NaCa = K_NaCa * (exp(gamma * V_membrane * F / (R * T)) * Na_i^3 * Ca_o - exp((gamma - 1) * V_membrane * F / (R * T)) * Na_o^3 * Ca_i_calcium_dynamics * alpha) / ((Km_Nai^3 + Na_o^3) * (Km_Ca + Ca_o) * (1 + K_sat * exp((gamma - 1) * V_membrane * F / (R * T))))
- i_p_Ca = g_pCa * Ca_i_calcium_dynamics / (Ca_i_calcium_dynamics + K_pCa)
- i_p_K = g_pK * (V_membrane - E_K) / (1 + exp((25 - V_membrane) / 5.98))
- i_rel = (a_rel * Ca_SR^2 / (b_rel^2 + Ca_SR^2) + c_rel) * d_calcium_dynamics * g
- i_up = Vmax_up / (1 + K_up^2 / Ca_i_calcium_dynamics^2)
- i_leak = V_leak * (Ca_SR - Ca_i_calcium_dynamics)
- g_inf = {1 / (1 + (Ca_i_calcium_dynamics / 0.00035)^6) if Ca_i_calcium_dynamics < 0.00035; otherwise 1 / (1 + (Ca_i_calcium_dynamics / 0.00035)^16)}
- d_g = (g_inf - g) / tau_g
- Ca_i_bufc = 1 / (1 + Buf_c * K_buf_c / (Ca_i_calcium_dynamics + K_buf_c)^2)
- Ca_sr_bufsr = 1 / (1 + Buf_sr * K_buf_sr / (Ca_SR + K_buf_sr)^2)
- Istim = {IstimAmplitude if time >= IstimStart and time <= IstimEnd and time - IstimStart - floor((time - IstimStart) / IstimPeriod) * IstimPeriod <= IstimPulseDuration; otherwise 0}
- i_Stim = Istim

Parameters
V_membrane (V) = -86.2 millivolt; R = 8314.47 joule per mole kelvin; T = 310 kelvin; F = 96485.3 coulomb per millimole; Cm = 0.185 microF; V_c = 0.016404 micrometre3; P_kna = 0.03; g_K1 = 5.405 nanoS per picoF; g_Kr = 0.096 nanoS per picoF; Xr1 = 0; V_rapid_time_dependent_potassium_current_Xr1_gate (V) millivolt; time_rapid_time_dependent_potassium_current_Xr1_gate (time) millisecond
Xr2 = 1; V_rapid_time_dependent_potassium_current_Xr2_gate (V) millivolt; time_rapid_time_dependent_potassium_current_Xr2_gate (time) millisecond; g_Ks = 0.062 nanoS per picoF; Xs = 0; V_slow_time_dependent_potassium_current_Xs_gate (V) millivolt; time_slow_time_dependent_potassium_current_Xs_gate (time) millisecond; g_Na = 14.838 nanoS per picoF; m = 0; V_fast_sodium_current_m_gate (V) millivolt; time_fast_sodium_current_m_gate (time) millisecond; h = 0.75
V_fast_sodium_current_h_gate (V) millivolt; time_fast_sodium_current_h_gate (time) millisecond; j = 0.75; V_fast_sodium_current_j_gate (V) millivolt; time_fast_sodium_current_j_gate (time) millisecond; g_bna = 0.00029 nanoS per picoF; g_CaL = 0.000175 litre per farad second; d_L_type_Ca_current_d_gate (d) = 0; V_L_type_Ca_current_d_gate (V) millivolt; time_L_type_Ca_current_d_gate (time) millisecond; f = 1; V_L_type_Ca_current_f_gate (V) millivolt
time_L_type_Ca_current_f_gate (time) millisecond; fCa = 1; Ca_i_L_type_Ca_current_fCa_gate (Ca_i) millimolar; V_L_type_Ca_current_fCa_gate (V) millivolt; time_L_type_Ca_current_fCa_gate (time) millisecond; g_bca = 0.000592 nanoS per picoF; g_to = 0.294 nanoS per picoF; s = 1; V_transient_outward_current_s_gate (V) millivolt; time_transient_outward_current_s_gate (time) millisecond; r = 0; V_transient_outward_current_r_gate (V) millivolt
time_transient_outward_current_r_gate (time) millisecond; P_NaK = 1.362 picoA per picoF; K_mk = 1 millimolar; K_mNa = 40 millimolar; K_NaCa = 1000 picoA per picoF; K_sat = 0.1; alpha = 2.5; gamma = 0.35; Km_Ca = 1.38 millimolar; Km_Nai = 87.5 millimolar; g_pCa = 0.825 picoA per picoF; K_pCa = 0.0005 millimolar
g_pK = 0.0146 nanoS per picoF; Ca_i_calcium_dynamics (Ca_i) = 0.0002 millimolar; Ca_o = 2 millimolar; Ca_SR = 0.2 millimolar; g = 1; tau_g = 2 millisecond; a_rel = 0.016464 millimolar per millisecond; b_rel = 0.25 millimolar; c_rel = 0.008232 millimolar per millisecond; K_up = 0.00025 millimolar; V_leak = 8e-05 per millisecond; Vmax_up = 0.000425 millimolar per millisecond
Buf_c = 0.15 millimolar; K_buf_c = 0.001 millimolar; Buf_sr = 10 millimolar; K_buf_sr = 0.3 millimolar; V_sr = 0.001094 micrometre3; d_calcium_dynamics (d); Na_i = 11.6 millimolar; Na_o = 140 millimolar; K_i = 138.3 millimolar; K_o = 5.4 millimolar; IstimStart = 100 millisecond; IstimEnd = 50000 millisecond
IstimAmplitude = -52 picoA per picoF; IstimPeriod = 1000 millisecond; IstimPulseDuration = 1 millisecond

This is tenTusscher2004_CardiacArrhythmias (BioModels MODEL0393108880).

Publication: PMID 14656705

This a model from the article:
A model for human ventricular tissue.
ten Tusscher KH, Noble D, Noble PJ, Panfilov AV. Am J Physiol Heart Circ Physiol 2004 Apr;286(4):H1573-89. 14656705 ,
Abstract:
The experimental and clinical possibilities for studying cardiac arrhythmias in human ventricular myocardium are very limited. Therefore, the use of alternative methods such as computer simulations is of great importance. In this article we introduce a mathematical model of the action potential of human ventricular cells that, while including a high level of electrophysiological detail, is computationally cost-effective enough to be applied in large-scale spatial simulations for the study of reentrant arrhythmias. The model is based on recent experimental data on most of the major ionic currents: the fast sodium, L-type calcium, transient outward, rapid and slow delayed rectifier, and inward rectifier currents. The model includes a basic calcium dynamics, allowing for the realistic modeling of calcium transients, calcium current inactivation, and the contraction staircase. We are able to reproduce human epicardial, endocardial, and M cell action potentials and show that differences can be explained by differences in the transient outward and slow delayed rectifier currents. Our model reproduces the experimentally observed data on action potential duration restitution, which is an important characteristic for reentrant arrhythmias. The conduction velocity restitution of our model is broader than in other models and agrees better with available data. Finally, we model the dynamics of spiral wave rotation in a two-dimensional sheet of human ventricular tissue and show that the spiral wave follows a complex meandering pattern and has a period of 265 ms. We conclude that the proposed model reproduces a variety of electrophysiological behaviors and provides a basis for studies of reentrant arrhythmias in human ventricular tissue.
This model was taken from the CellML repository and automatically converted to SBML.
The original model was: ten Tusscher KH, Noble D, Noble PJ, Panfilov AV. (2004 - version05
The original CellML model was created by:
Noble, Penny, J
Oxford University
Department of Physiology, Anatomy & Genetics